Myoclonic Absence Epilepsy
Organism: Homo sapiens
Source: DisGeNet, disease

Members (8):
PMP22, POMC, RAPGEF2, SAMD12, SCN1A, SCN9A, STXBP1, TNRC6A